Organism: Homo sapiens

Regulation collected from pathway and interaction resources:
MYC (Myc proto-oncogene protein) inhibits [this gene product] [SPIKE; PMID 17093053]
AR (Androgen receptor) regulates transcription of [this gene product] [HTRIdb; PMID 20610535]

Intercellular roles and location: intracellular

Target: CMTR1
Identifier: Q8N1G2
Protein name: Cap-specific mRNA (nucleoside-2'-O-)-methyltransferase 1